CCR7 in Blood Cancers – Review of Its Pathophysiological Roles and the Potential as a Therapeutic Target
CCR7 in Blood Cancers – Review of Its Pathophysiological Roles and the Potential as a Therapeutic Target. Carlos Cuesta-Mateos, et al. Front Oncol. 2021;11:736758. PMC8589249, F1

Causes and modes that underlie CCR7 overexpression in blood cancers. Overview of proposed signaling cascades with reported data. (A) CCR7 upregulation may be promoted by EBV. In BL and DLBCL cells, following viral endocytosis, the virion and packaged proteins are released into the cytoplasm. The viral transactivator EBNA-2 binds to and inhibits the CCR7 gene repressor factor CBF-1 (also known as RBP-Jκ) thus promoting CCR7 gene transcription (, , ). (B) In B-cell malignancies (CLL, B-ALL) tonic signaling through the BCR activates transcription factors such as NFATC1, NF-κB, and AP-1, which target the CCR7 gene (, , ). (C) When engaged by CD40L, the receptor CD40 recruits tumor necrosis factor receptor-associated proteins (TRAF) to the membrane, which initiate different signaling pathways leading to activation of NFκB or AP-1 (, , , ). (D) In cHL and ALCL, binding of CD30L (CD153) or sCD30 to CD30 can result in trimerization and signal mediation through TRAF proteins to stimulate the NFκB pathway resulting in CCR7 gene expression (, ). In addition, CD30 can signal through MAPK pathways, including ERK1/2 and the nuclear transcription factor AP-1, all leading to enhanced CCR7 transcription (, , ). (E) In T-ALL cells, release of intracellular Notch1 (ICN1) from membrane-tethered heterodimeric Notch1 protein upregulates PI3K/mTORC2/NF-κB pathways and activation of the CCR7 gene (, ). In CLL cells, activating mutations in Notch1 intracellular domain favor the downmodulation of DUSP22 phosphatase thus facilitating the accumulation of activated STAT3 which mediates CCR7 gene transcription (). (F) Mutations in the C-terminal amino acid Trp355, located in the cytoplasmic region of CCR7, impair internalization upon ligand stimulation resulting in increased expression of the surface receptor in ATLL cells (, ). (G) Dysregulation of the endocytic machinery of CCR7, e.g. in CLL, impacts receptor turn-over and increases CCR7 membrane expression. Deficiency of the cytoplasmic p66Shc protein causes enhanced activity of the PP2B/calcineurin phosphatase on the endosomal CCR7 pool, which enhances its recycling back to the plasma membrane (, ).

Text mining of the figure suggests these Homo sapiens genes: SYK, BTK, PLCG2, CCR7, CCL19, CCL21
Text mining of the figure suggests these Mus musculus genes: Syk, Btk, Plcg2, Ccr7, Ccl19, Hm
